Organism: Homo sapiens

Receptors in cell-cell communication lists:
FLT4 (Vascular endothelial growth factor receptor 3): listed by Kirouac 2010

Ligand: vascular endothelial growth factor C (VEGFC)